# Taxifolin 3-O-acetate
KEGG compound C09967

Properties
  Formula: C17H14O8
  Exact mass: 346.0689
  Mol weight: 346.29

Classification
  Lipids > PK  Polyketides > PK12 Flavonoids > PK1214 Flavanones
  Phytochemical compounds > Flavonoids > Flavonoids > Dihyroflavonols

Cross-references
  CAS: 78834-97-6
  PubChem: 12153
  ChEBI: 9416
  KNApSAcK: C00008743
  J-GLOBAL: J451.835G
